Caption: Schematic diagram of the PR-mediated olfactory signal transduction pathway in insects
Paper: Research Progress on Sex Pheromone Receptors in Insects. Henan Ju, et al. Insects. 2026 Apr;17(4). PMC13116084, F1
Pathway figure: Research Progress on Sex Pheromone Receptors in Insects
